metazocine
Rattus norvegicus, Comparative Toxicogenomics Database, MeSH C047238

Metazocine results in decreased activity of protein:
- Ache (PMID 8961166)
